Glycan: NOR2 antigen
KEGG glycan G13081
Also called: (Gal)4 (GalNAc)2 (Glc)1 (Cer)1

Properties
- Mass: 1217.1 (Cer)
- Composition: (Gal)4 (GalNAc)2 (Glc)1 (Cer)1

Pathways
- Glycosphingolipid biosynthesis - globo and isoglobo series (map00603)
- Metabolic pathways (map01100)

Networks
- Blood group carbohydrate antigen biosynthesis (nt06035)

Classification
- Lipids > SP  Sphingolipids > SP05 Neutral glycosphingolipids > SP0502 Galalpha1-4Galbeta1-4Glc- (Globo series)
- Blood groups and carbohydrate antigens [br08110.html] > P1PK blood group
